A human gene variant entry

[Variations]
mutations; OmimVar: 605516

[Networks]
Cadherin signaling (nt06549)

[Diseases]
Deafness, autosomal recessive (H00605)
Usher syndrome (H00779)
Pituitary adenomas (H01102)

Name of this variant: CDH23 mutation
KEGG variant 64072v1, Homo sapiens
Type: Loss of function
Gene: CDH23  cadherin-23 isoform 1 precursor

[References]
Bolz H et al. Mutation of CDH23, encoding a new member of the cadherin gene family, causes Usher syndrome type 1D. Nat Genet 27:108-12 (2001) doi:10.1038/83667
Bork JM et al. Usher syndrome 1D and nonsyndromic autosomal recessive deafness DFNB12 are caused by allelic mutations of the novel cadherin-like gene CDH23. Am J Hum Genet 68:26-37 (2001) doi:10.1086/316954
Zhang Q et al. Germline Mutations in CDH23, Encoding Cadherin-Related 23, Are Associated with Both Familial and Sporadic Pituitary Adenomas. Am J Hum Genet 100:817-823 (2017) doi:10.1016/j.ajhg.2017.03.011
